Piperonyl Butoxide
Aedes aegypti, Comparative Toxicogenomics Database, MeSH D010882

Interactions in context:
- PARA protein affects the susceptibility to [Piperonyl Butoxide co-treated with DDT] (PMID 29064635)
- PARA protein affects the susceptibility to [Piperonyl Butoxide co-treated with Permethrin] (PMID 29064635)

Effects on cell and tissue processes:
- [Piperonyl Butoxide results in increased susceptibility to alpha-terpineol] which results in decreased glutathione derivative biosynthetic process, in Tissues (PMID 22679869)
- [Piperonyl Butoxide results in increased susceptibility to citronellal] which results in decreased glutathione derivative biosynthetic process, in Tissues (PMID 22679869)
- [Piperonyl Butoxide results in increased susceptibility to Eugenol] which results in decreased glutathione derivative biosynthetic process, in Tissues (PMID 22679869)
- [Piperonyl Butoxide results in increased susceptibility to pulegone] which results in decreased glutathione derivative biosynthetic process, in Tissues (PMID 22679869)
- [Piperonyl Butoxide results in increased susceptibility to Thymol] which results in decreased glutathione derivative biosynthetic process, in Tissues (PMID 22679869)
- Piperonyl Butoxide results in increased response to insecticide, in Body Regions (PMID 28742096)
- [Piperonyl Butoxide results in increased response to insecticide] which results in increased susceptibility to bendiocarb, in Body Regions (PMID 28742096)
- [Piperonyl Butoxide results in increased response to insecticide] which results in increased susceptibility to cyfluthrin, in Body Regions (PMID 28742096)
- [Piperonyl Butoxide results in increased response to insecticide] which results in increased susceptibility to Fenitrothion, in Body Regions (PMID 28742096)
- [Piperonyl Butoxide results in increased response to insecticide] which results in increased susceptibility to Permethrin, in Body Regions (PMID 28742096)
